GMP biosynthesis in Picosynechococcus sp. (strain ATCC 27264 / PCC 7002 / PR-6) (Agmenellum quadruplicatum)

Class: Purine metabolism

Sub-pathway: GMP from XMP (L-Gln route)
Step 1 of 1: GMP synthase [glutamine-hydrolyzing], gene guaA (SYNPCC7002_A1362), UniProt B1XLR5, EC 6.3.5.2
  XMP + L-glutamine + ATP + H2O = GMP + L-glutamate + AMP + diphosphate + 2 H(+) [RHEA:11680]
  Evidence for the pathway: by sequence model
